Ortholog: divinyl chlorophyllide a 8-vinyl-reductase
KEGG ortholog K19073
Symbol: DVR
EC: 1.3.1.75

Reactions catalysed
Divinyl chlorophyllide a + NADPH + H+ <=> Chlorophyllide + NADP+ (R06272)
Divinylprotochlorophyllide + NADPH + H+ <=> Protochlorophyllide + NADP+ (R06896)

Pathways
Porphyrin metabolism (map00860)
Metabolic pathways (map01100)
Biosynthesis of secondary metabolites (map01110)

Functional classification
Enzymes > 1. Oxidoreductases > 1.3  Acting on the CH-CH group of donors > 1.3.1  With NAD+ or NADP+ as acceptor > 1.3.1.75  3,8-divinyl protochlorophyllide a 8-vinyl-reductase (NADPH)

Genes in model organisms
Arabidopsis thaliana (thale cress): PCB2
Oryza sativa japonica (Japanese rice): DVR

Cross-references
GO: 0033728

References
Nagata N et al. Identification of a vinyl reductase gene for chlorophyll synthesis in Arabidopsis thaliana and implications for the evolution of Prochlorococcus species. Plant Cell 17:233-40 (2005) doi:10.1105/tpc.104.027276
